SEED subsystem: Persister Cells

Genes involved in the formation of persister cells, long-time survivors in stressed bacterial populations.

The entrance of cells into a dormant, persistent state is largely responsible for the multidrug tolerance of infections. Persisters in biofilms account for their tolerance to all known antimicrobials. Persisters are likely to be responsible for latent (chronic) diseases.
Persisters are different from antibiotic-resistant mutants in that their antibiotic tolerance is non-heritable and reversible.

Persistence is the end result of a stochastic switch in the expression of some toxin–antitoxin (TA) modules (like hipA/hipB), creating an imbalance in their intracellular levels. The toxin then inactivates the targets of antibiotics (ribosomes, cell wall synthesis, etc); therefore, the antibiotics can no longer corrupt them into malfunctioning, leading to antibiotic tolerance and the persister state.

This SS gathers some of the genes known from genetic studies to be relevant to the establishment of the persistent state. Other genes involved are the toxin-antitoxin loci.
Genes central to metabolism such as glycerol-3-phosphate dehydrogenase and glycerol-3-phosphate acyltransferase also affect entrance to the persistent state.

Literature:
Bacterial persistence: some new insights into an old phenomenon. Jayaraman R Journal of biosciences 2008 Dec, PMID 19179767